Organism: Saccharomyces cerevisiae S288c
Source: YEASTRACT+
Targets: 358 genes: 0 with DNA binding evidence, 358 with expression evidence, 0 with both
Sign: positive means that the factor raises the gene's expression

Microarray analysis - WT vs TF Deletion (indirect evidence; Reimand 2010, PMID 20385592). Strain BY4741; S288C; R1158. Condition: Standard YPD conditions Dataset ewxtracted from The Longhorn Array Database (LAD). Transcription factor gene deletion. Genes positively regulated (285):
PAU8, GRS1, OPY1, CKS1, SUP45, APD1, RIB7, TYR1, AME1, YPT10, APM3, PHO89, RRP7, PWP2, YCR099C, PAU3, AAD3, YPD1, TRM8, CCT4, YDL129W, PCL2, SYO1, NAT1, ARP2,
MAK21, TRM1, KIN1, GIR2, ACL4, ATC1, SND1, UME6, RNH202, RRP45, PRO1, CFT1, PEX3, IRC3, SVF1, MRP1, PAL1, BCP1, PRP3, PAU10, RAD23, SMB1, CAJ1, TPA1, VHR2,
GLE2, YCK3, NSA2, YGL159W, ARO2, YGL114W, NSA1, SRM1, YGL039W, MCY1, THG1, TIM21, ENP2, NSR1, YGR160W, GTR2, RBG2, HGH1, SKI6, SER2, ZPR1, YGR219W, NOP19, PUP2, FOL2,
PAU12, PCL5, YCK1, CRP1, MTG2, UTP25, SEC28, AGE2, DJP1, PRI1, DSN1, YVH1, PAU1, NUC1, ATP12, SFH5, LSM1, ALB1, GZF3, PET130, CTK2, SUI2, MOG1, YJR128W, BAT2,
YKL223W, SAC1, PRS1, DBR1, RPC25, LTV1, CYT2, YKL053W, YKL030W, TFA1, URA6, MAK11, MRT4, RPC37, TRM2, MTD1, RPF2, YLL037W, DRS1, RTT109, NOC3, NRS1, BMT6, ARP6, IOC2,
ICT1, ERG27, YLR101C, CFT2, DIP2, DPH5, CBF5, TOS4, EMG1, HCR1, NOP56, YLR198C, RSA3, UCC1, YLR225C, BUR2, GPN3, MAP1, PIG1, NNT1, SEC72, ADE13, YLR400W, UTP21, BER1,
RIF2, PAU4, ERO1, PGA3, DUS1, RPS1B, AMD1, SOK2, MRPL3, PEX12, YMR027W, ERB1, UBX4, YMR099C, MUB1, DPI35, RRB1, TIF34, MLH1, SSO2, RTP1, RNA1, RNT1, GFD1, TRM732,
DSK2, FCP1, AEP2, NGL2, DSS1, ABZ2, HAS1, YMR290W-A, YMR321C, STB1, KRI1, PCL1, MRPL10, ORC5, FOL1, GIS2, MRPL17, RPA49, IPI3, NOP13, YNL174W, NAF1, YNL120C, DBP2, YAF9,
MIC27, RPS7B, MKS1, GCD10, EFM6, RPC34, URK1, SMM1, MRPL50, BUD17, DBP6, POP2, AIF1, COS10, PAU6, AAD15, PAU20, CDC33, TRM11, WRS1, RFC4, BRX1, HST1, NOP12, TSR4,
TOS7, PET127, SFM1, HIR2, WHI2, DBP5, RSB1, ETT1, NOB1, SGT1, UFE1, RKI1, BFR1, NOC2, NPT1, MGE1, YTM1, RRS1, RRG7, YOR309C, NOP58, GNT1, FRT1, YOR342C, MSC6,
NDD1, ATF1, SAM4, DIM1, APM1, YPL245W, AFT2, RSA1, NOP53, TFB2, VPS30, IDI1, SYH1, NOG1, GLR1, ELP3, RGL1, TIM50, KTR6, SWI1, HAA1, SUT2, TIF5, TAH18, SEC8,
TFB4, BRR1, ARO7, NOT5, NCE102, RBG1, PIN4, NCL1, MTR4, GYP6

Microarray analysis - WT vs TF Deletion (indirect evidence; Reimand 2010, PMID 20385592). Strain BY4741; S288C; R1158. Condition: Standard YPD conditions Dataset ewxtracted from The Longhorn Array Database (LAD). Transcription factor gene deletion. Genes negatively regulated (73):
AGP2, SMY2, YBR178W, HMLALPHA1, AGP1, YCR022C, CYK3, TMA17, DET1, HXT7, YDR344C, TRS120, YEL028W, SHC1, YFL012W, YFR054C, YGL230C, CHC1, POX1, AMS1, PKP2, RIM8, CWH41, PUS6, QCR9,
DIE2, PHO81, KEL2, MPC3, MAL12, QCR10, IGO2, PEX18, PTH1, YHR212C, ESL1, POG1, TPK1, YJL022W, YLL067C, RIX7, GAT3, IRC25, YLR112W, YLR156W, ASP3-2, YLR159W, YLR161W, YLR297W, YLR462W,
YML083C, RCH1, EPO1, SIP5, HOT1, YNL338W, YNL337W, YGP1, YNR066C, RRI2, LDS2, CYT1, YOR072W, YOR082C, YOR268C, YOR392W, MYO4, YBL073W, RRN10, ZTA1, YRO2, YJL064W, YJL043W

Regulon: RIF1 regulon
Systematic name: YBR275C
Product: DNA-binding protein RIF1
